RHEA:85147: an N(4)-{beta-D-GlcNAc-(1->2)-alpha-D-Man-(1->3)-[beta-D-GlcNAc-(1->4)]-[beta-D-Gal-(1->4)-beta-D-GlcNAc-(1->2)-alpha-D-Man-(1->6)]-beta-D-Man-(1->4)-beta-D-GlcNAc-(1->4)-beta-D-GlcNAc}-L-asparaginyl-[protein] + CMP-N-acetyl-beta-neuraminate = an N(4)-{beta-D-GlcNAc-(1->2)-alpha-D-Man-(1->3)-[beta-D-GlcNAc-(1->4)]-[alpha-Neu5Ac-(2->6)-beta-D-Gal-(1->4)-beta-D-GlcNAc-(1->2)-alpha-D-Man-(1->6)]-beta-D-Man-(1->4)-beta-D-GlcNAc-(1->4)-beta-D-GlcNAc}-L-asparaginyl-[protein] + CMP + H(+)

Left side:
- an N(4)-{beta-D-GlcNAc-(1->2)-alpha-D-Man-(1->3)-[beta-D-GlcNAc-(1->4)]-[beta-D-Gal-(1->4)-beta-D-GlcNAc-(1->2)-alpha-D-Man-(1->6)]-beta-D-Man-(1->4)-beta-D-GlcNAc-(1->4)-beta-D-GlcNAc}-L-asparaginyl-[protein]: GENERIC:20502; reactive part an N(4)-{beta-D-GlcNAc-(1->2)-alpha-D-Man-(1->3)-[beta-D-GlcNAc-(1->4)]-[beta-D-Gal-(1->4)-beta-D-GlcNAc-(1->2)-alpha-D-Man-(1->6)]-beta-D-Man-(1->4)-beta-D-GlcNAc-(1->4)-beta-D-GlcNAc}-L-Asn residue (CHEBI:234194)
- CMP-N-acetyl-beta-neuraminate [CMP-N-acetyl-β-neuraminate(2−)]: CHEBI:57812; formula C20H29N4O16P, charge -2; SMILES CC(=O)N[C@H]1[C@H]([C@H](O)[C@H](O)CO)O[C@](OP(=O)([O-])OC[C@H]2O[C@@H](n3ccc(N)nc3=O)[C@H](O)[C@@H]2O)(C(=O)[O-])C[C@@H]1O
Right side:
- an N(4)-{beta-D-GlcNAc-(1->2)-alpha-D-Man-(1->3)-[beta-D-GlcNAc-(1->4)]-[alpha-Neu5Ac-(2->6)-beta-D-Gal-(1->4)-beta-D-GlcNAc-(1->2)-alpha-D-Man-(1->6)]-beta-D-Man-(1->4)-beta-D-GlcNAc-(1->4)-beta-D-GlcNAc}-L-asparaginyl-[protein]: GENERIC:20516; reactive part an N(4)-{beta-D-GlcNAc-(1->2)-alpha-D-Man-(1->3)-[beta-D-GlcNAc-(1->4)]-[alpha-Neu5Ac-(2->6)-beta-D-Gal-(1->4)-beta-D-GlcNAc-(1->2)-alpha-D-Man-(1->6)]-beta-D-Man-(1->4)-beta-D-GlcNAc-(1->4)-beta-D-GlcNAc}-L-Asn residue (CHEBI:234208)
- CMP [cytidine 5'-monophosphate(2−)]: CHEBI:60377; formula C9H12N3O8P, charge -2; SMILES Nc1ccn([C@@H]2O[C@H](COP(=O)([O-])[O-])[C@@H](O)[C@H]2O)c(=O)n1
- H(+) [hydron]: CHEBI:15378; formula H, charge 1; SMILES [H+]
Reaction SMILES (left to right): *N[C@@H](CC(=O)N[C@@H]1O[C@H](CO)[C@@H](O[C@@H]2O[C@H](CO)[C@@H](O[C@@H]3O[C@H](CO[C@H]4O[C@H](CO)[C@@H](O)[C@H](O)[C@@H]4O[C@@H]4O[C@H](CO)[C@@H](O[C@@H]5O[C@H](CO)[C@H](O)[C@H](O)[C@H]5O)[C@H](O)[C@H]4NC(C)=O)[C@@H](O[C@@H]4O[C@H](CO)[C@@H](O)[C@H](O)[C@H]4NC(C)=O)[C@H](O[C@H]4O[C@H](CO)[C@@H](O)[C@H](O)[C@@H]4O[C@@H]4O[C@H](CO)[C@@H](O)[C@H](O)[C@H]4NC(C)=O)[C@@H]3O)[C@H](O)[C@H]2NC(C)=O)[C@H](O)[C@H]1NC(C)=O)C(*)=O.[H][C@@]1([C@H](O)[C@H](O)CO)O[C@](OP(=O)([O-])OC[C@H]2O[C@@H](N3C=CC(N)=NC3=O)[C@H](O)[C@@H]2O)(C(=O)[O-])C[C@H](O)[C@H]1NC(C)=O>>*N[C@@H](CC(=O)N[C@@H]1O[C@H](CO)[C@@H](O[C@@H]2O[C@H](CO)[C@@H](O[C@@H]3O[C@H](CO[C@H]4O[C@H](CO)[C@@H](O)[C@H](O)[C@@H]4O[C@@H]4O[C@H](CO)[C@@H](O[C@@H]5O[C@H](CO[C@]6(C(=O)[O-])C[C@H](O)[C@@H](NC(C)=O)[C@]([H])([C@H](O)[C@H](O)CO)O6)[C@H](O)[C@H](O)[C@H]5O)[C@H](O)[C@H]4NC(C)=O)[C@@H](O[C@@H]4O[C@H](CO)[C@@H](O)[C@H](O)[C@H]4NC(C)=O)[C@H](O[C@H]4O[C@H](CO)[C@@H](O)[C@H](O)[C@@H]4O[C@@H]4O[C@H](CO)[C@@H](O)[C@H](O)[C@H]4NC(C)=O)[C@@H]3O)[C@H](O)[C@H]2NC(C)=O)[C@H](O)[C@H]1NC(C)=O)C(*)=O.NC1=NC(=O)N([C@@H]2O[C@H](COP(=O)([O-])[O-])[C@@H](O)[C@H]2O)C=C1.[H+]
Status: approved, chemically balanced.

Enzymes curated in Swiss-Prot (1 proteins, 1 organisms):
- Photobacterium damselae: bst, Beta-galactoside alpha2,6-sialyltransferase (O66375; experimental; PMID:35872821)

Literature: PMID:35872821
